AT1G06250, phospholipase A1-IIalpha (Arabidopsis thaliana)

Lipid-related gene in the LIPID MAPS Proteome Database (LMP010863). Gene ID 837135. UniProt Q9LNC2.

Synonyms: F9P14.11; F9P14_11
Alternate names: phospholipase A1-IIalpha
EC Number: 3.1.1.-
Function: Acylhydrolase that catalyzes the hydrolysis of phospholipids at the sn-1 position. {ECO:0000250}.
Similarity: Belongs to the AB hydrolase superfamily. Lipase family. {ECO:0000305}.
Subcellular Location: Cytoplasm {ECO:0000250}.
BioCyc pathways: phosphatidylcholine acyl editing; phospholipases
GO function: phosphatidylcholine 1-acylhydrolase activity (ISS)
GO process: lipid catabolic process (IEA)
GO component: cytoplasm (ISS)
Domains: Alpha/Beta hydrolase fold; Fungal lipase-like domain